A drug

## Properties
Formula: C31H42N2O3
Exact mass: 490.3195
Mol weight: 490.68

## Efficacy
Immunomodulator

## Targets
RELA (NKFB3, p65)

## Pathways of the targets
NF-kappa B signaling pathway (hsa04064)
Longevity regulating pathway (hsa04211)
Cellular senescence (hsa04218)
Neurotrophin signaling pathway (hsa04722)
Relaxin signaling pathway (hsa04926)

Name of this drug: Edasalonexent (USAN/INN)
KEGG drug D12181

## Classification
Target-based classification of drugs > Not elsewhere classified > Genetic information processing > Transcription factor > RELA (NKFB3, p65)

## Comment
Treatment of Duchenne muscular dystrophy

## Cross-references
CAS: 1204317-86-1
PubChem: 497620594
